Peptidoglycan biosynthesis (SABIO-RK pathway)
Class: Glycan Biosynthesis and Metabolism

1. ATP + L-Lysine + UDP-N-acetylmuramoyl-L-alanyl-D-glutamate <-> ADP + Phosphate + UDP-N-acetylmuramoyl-L-alanyl-D-glutamyl-L-lysine
2. ATP + L-Lysine + UDP-N-acetylmuramoyl-L-alanyl-D-glutamate <-> ADP + Phosphate + UDP-N-acetylmuramoyl-L-alanyl-gamma-D-glutamyl-L-lysine
   UDP-N-acetylmuramoyl-L-alanyl-D-glutamate---L-lysine ligase (EC 6.3.2.7): Streptococcus pyogenes murE (Q9A196)
3. ATP + meso-2,6-Diaminoheptanedioate + UDP-N-acetylmuramoyl-L-alanyl-D-glutamate <-> ADP + Phosphate + UDP-N-acetylmuramoyl-L-alanyl-D-gamma-glutamyl-meso-2,6-diaminopimelate
   UDP-N-acetylmuramoyl-L-alanyl-D-glutamate---2,6-diaminopimelate ligase (EC 6.3.2.13): Mycobacterium tuberculosis murE (P9WJL3)
   inhibitors (-): 2-Chloro-5-(5-{[3-(3-nitrophenyl)-4-oxo-2-thioxo-1,3-thiazolidin-5-ylidene]methyl}-2-furyl)benzoic acid; 2-Chloro-5-(5-{[3-(4-nitrophenyl)-4-oxo-2-thioxo-1,3-thiazolidin-5-ylidene]methyl}-2-furyl)benzoic acid; Cycloserine
   cofactors: Mg2+
4. NAD+ + UDP-N-acetylmuramate <-> NADH + H+ + UDP-N-acetyl-3-(1-carboxyvinyl)-D-glucosamine
5. ATP + L-Alanine + UDP-N-acetylmuramate <-> ADP + Phosphate + UDP-N-acetylmuramoyl-L-alanine
   UDP-N-acetylmuramate---L-alanine ligase (EC 6.3.2.8): Escherichia coli murC (P17952)
   activators (+): Ammonium sulfate
   cofactors: Mg2+
6. NADP+ + UDP-N-acetylmuramate <-> H+ + NADPH + UDP-N-acetyl-3-(1-carboxyvinyl)-D-glucosamine
   UDP-N-acetylmuramate dehydrogenase (EC 1.3.1.98): Escherichia coli murB (P08373)
   activators (+): Cs+; K+; NH4+; Na+; Rb+
   inhibitors (-): 3'-NADP+; 3-Acetylpyridine adenine dinucleotide phosphate; ADP; ADPribose; NHXDP+; Nicotinamide 1,N6-ethenoadenine dinucleotide phosphate; UDP; Uridine diphospho-N-acetylmuramic acid; thio-NADP+
7. H2O + N-Acetyl-D-muramoyl-L-alanine <-> L-Alanine + N-Acetyl-D-muramoate
8. Phosphoenolpyruvate + UDP-N-acetyl-D-glucosamine <-> Phosphate + UDP-N-acetyl-3-(1-carboxyvinyl)-D-glucosamine
   UDP-N-acetylglucosamine 1-carboxyvinyltransferase (EC 2.5.1.7): Acinetobacter baumannii A0A0R0VXX6; Enterobacter cloacae murA (P33038); Escherichia coli murA (P0A749); Haemophilus influenzae murA (P45025); Mycobacterium tuberculosis murA (P9WJM1); Pseudomonas aeruginosa murA (Q9HVW7); Staphylococcus aureus murA2 (P65456), murA1 (Q931H5); Streptococcus pneumoniae murA1 (Q8DNE8), murA2 (Q8DPV4)
   inhibitors (-): 1-Methyl-7,8,9,10-tetrahydro-6H-purino[8,7-b][1,3]thiazocine-2,4-dione; 2-(4-Benzylpiperazin-1-yl)-6,7-dimethoxy-3,4-dihydro-2H-naphthalen-1-one; 2-(4-Methylpiperazin-1-yl)-3,4-dihydro-2H-naphthalen-1-one; 2-Bromo-3-((4-methoxybenzyl)(methyl)amino)-4,4-dimethylcyclobut-2-en-1-one; 2-[4-(2-Hydroxyethyl)piperazin-1-yl]-3,4-dihydro-2H-naphthalen-1-one; 2-[4-(2-Hydroxyethyl)piperazin-1-yl]-6,7-dimethoxy-3,4-dihydro-2H-naphthalen-1-one; 3-Chloro-5,7-dimethyl-1H-pyrazolo[1,5-a]pyrimidin-2-one; 4-(Dimethylamino)-1,1-diphenyl-1-prop-2-enoxybutan-2-one; 5-(Dimethylamino)-2-hydroxy-N'-[(E)-(4-nitrophenyl)methylene]benzohydrazide; 5-(Dimethylamino)-2-hydroxy-N'-[(E)-2-thienylmethylene]benzohydrazide; 5-Chloro-4-(3,4-dichlorophenyl)dithiol-3-one; 5-Chloro-4-phenyldithiol-3-one; 5-Dimethylamino-4-phenyldithiol-3-one; Bromoacetate; Cnicin; Cynaropicrin; Ebselen; Eupatoriopicrin; N-(2-bromo-4,4-dimethyl-3-oxocyclobut-1-en-1-yl)-N-methylacetamide; N-(2-bromo-4,4-dimethyl-3-oxocyclobut-1-en-1-yl)-N-methylbenzamide; N-Methyl-N-{2-[(1-naphthylsulfonyl)amino]-5-[(1-naphthylsulfonyl)oxy]benzoyl}-L-glutamic acid; PEP 1354; Parthenolide; Phosphonomycin; Terreic acid; Tetramethylthioperoxydicarbonic diamide; Thimerosal
9. UDP-N-acetyl-D-glucosamine + Undecaprenyl-diphospho-N-acetylmuramoyl-L-alanyl-D-glutamyl-L-lysyl-D-alanyl-D-alanine <-> UDP + Undecaprenyl-diphospho-N-acetylmuramoyl-(N-acetylglucosamine)-L-alanyl-D-glutamyl-L-lysyl-D-alanyl-D-alanine
10. UDP-N-acetyl-D-glucosamine + Undecaprenyl-diphospho-N-acetylmuramoyl-L-alanyl-D-glutamyl-meso-2,6-diaminopimeloyl-D-alanyl-D-alanine <-> UDP + Undecaprenyl-diphospho-N-acetylmuramoyl-(N-acetylglucosamine)-L-alanyl-D-glutamyl-meso-2,6-diaminopimeloyl-D-alanyl-D-alanine
11. UDP-N-acetyl-D-glucosamine + MurAc(oyl-L-Ala-D-gamma-Glu-L-Lys-D-Ala-D-Ala)-diphospho-undecaprenol <-> UDP + Undecaprenyl-diphospho-N-acetylmuramoyl-(N-acetylglucosamine)-L-alanyl-gamma-D-glutamyl-L-lysyl-D-alanyl-D-alanine
12. ATP + D-Glutamate + UDP-N-acetylmuramoyl-L-alanine <-> ADP + Phosphate + UDP-N-acetylmuramoyl-L-alanyl-D-glutamate
   UDP-N-acetylmuramoyl-L-alanine---D-glutamate ligase (EC 6.3.2.9): Enterococcus faecalis murD (O07108); Escherichia coli murD (P14900); Haemophilus influenzae murD (P45063); Staphylococcus aureus murD (P0A091)
   activators (+): Acetate; Formate
   inhibitors (-): Acetate; Formate; [1(6-uridine diphospho)hexanamido](2,4-dicarboxybutyl)phosphinate
   cofactors: Mg2+
13. D-Alanine + Crosslinked peptideglycan <-> Peptidoglycan
14. 5 Glycyl-tRNA(Gly) + Undecaprenyl-diphospho-N-acetylmuramoyl-(N-acetylglucosamine)-L-alanyl-D-glutaminyl-L-lysyl-D-alanyl-D-alanine <-> 5 tRNA(Gly) + Undecaprenyl-diphospho-N-acetylmuramoyl-(N-acetylglucosamine)-L-alanyl-D-glutaminyl-L-lysyl-(glycyl)5-D-alanyl-D-alanine
15. 5 Glycyl-tRNA(Gly) + Undecaprenyl-diphospho-N-acetylmuramoyl-(N-acetylglucosamine)-L-alanyl-D-isoglutaminyl-L-lysyl-D-alanyl-D-alanine <-> 5 tRNA(Gly) + Undecaprenyl-diphospho-N-acetylmuramoyl-(N-acetylglucosamine)-L-alanyl-D-isoglutaminyl-L-lysyl-(glycyl)5-D-alanyl-D-alanine
16. 5 Glycyl-tRNA(Gly) + Undecaprenyl-diphospho-N-acetylmuramoyl-(N-acetylglucosamine)-L-alanyl-D-glutaminyl-meso-2,6-diaminopimeloyl-D-alanyl-D-alanine <-> 5 tRNA(Gly) + Undecaprenyl-diphospho-N-acetylmuramoyl-(N-acetylglucosamine)-L-alanyl-D-glutaminyl-meso-2,6-diaminopimeloyl-(glycyl)5-D-alanyl-D-alanine
17. ATP + Undecaprenol <-> ADP + Undecaprenyl phosphate
   undecaprenol kinase (EC 2.7.1.66): Lactobacillus plantarum
   activators (+): Phosphatidylcholine; Sodium fluoride
   cofactors: Mg2+
18. ATP + D-Alanyl-D-alanine + UDP-N-acetylmuramoyl-L-alanyl-D-glutamyl-L-lysine <-> ADP + Phosphate + UDP-N-acetylmuramoyl-L-alanyl-D-glutamyl-L-lysyl-D-alanyl-D-alanine
   D-alanine---D-alanine ligase (EC 6.3.2.4): Enterococcus faecalis
   inhibitors (-): D-2-Aminobutyryl-D-2-aminobutyrate; D-2-Aminobutyryl-D-alanine; D-Alanyl-D-2-aminobutyrate; D-Norvalinyl-D-alanine; D-Seryl-D-alanine; D-Valinyl-D-alanine
19. ATP + D-Alanyl-D-alanine + UDP-N-acetylmuramoyl-L-alanyl-gamma-D-glutamyl-L-lysine <-> ADP + Phosphate + UDPMurAc(oyl-L-Ala-D-gamma-Glu-L-Lys-D-Ala-D-Ala)
20. ATP + D-Alanyl-D-alanine + UDP-N-acetylmuramoyl-L-alanyl-D-gamma-glutamyl-meso-2,6-diaminopimelate <-> ADP + Phosphate + UDP-N-acetylmuramoyl-L-alanyl-D-glutamyl-6-carboxy-L-lysyl-D-alanyl-D-alanine
   UDP-N-acetylmuramoyl-tripeptide---D-alanyl-D-alanine ligase (EC 6.3.2.10): Escherichia coli murF (P11880); Mycobacterium tuberculosis murF (P9WJL1)
   inhibitors (-): 2-Chloro-5-(5-{[3-(3-nitrophenyl)-4-oxo-2-thioxo-1,3-thiazolidin-5-ylidene]methyl}-2-furyl)benzoic acid; 2-Chloro-5-(5-{[3-(4-nitrophenyl)-4-oxo-2-thioxo-1,3-thiazolidin-5-ylidene]methyl}-2-furyl)benzoic acid; Cycloserine
   cofactors: Mg2+
21. ATP + NH3 + Undecaprenyl-diphospho-N-acetylmuramoyl-(N-acetylglucosamine)-L-alanyl-D-glutamyl-L-lysyl-D-alanyl-D-alanine <-> ADP + Phosphate + Undecaprenyl-diphospho-N-acetylmuramoyl-(N-acetylglucosamine)-L-alanyl-D-glutaminyl-L-lysyl-D-alanyl-D-alanine
22. Undecaprenyl-diphospho-N-acetylmuramoyl-(N-acetylglucosamine)-L-alanyl-D-glutamyl-meso-2,6-diaminopimeloyl-D-alanyl-D-alanine + [GlcNAc-(1->4)-Mur2Ac(oyl-L-Ala-g-D-Glu-A2pm-D-Ala-D-Ala)]n-diphosphoundecaprenol <-> Undecaprenyl diphosphate + [GlcNAc-(1->4)-Mur2Ac(oyl-L-Ala-g-D-Glu-A2pm-D-Ala-D-Ala)]n-diphosphoundecaprenol
23. ATP + NH3 + Undecaprenyl-diphospho-N-acetylmuramoyl-(N-acetylglucosamine)-L-alanyl-D-glutamyl-meso-2,6-diaminopimeloyl-D-alanyl-D-alanine <-> ADP + Phosphate + Undecaprenyl-diphospho-N-acetylmuramoyl-(N-acetylglucosamine)-L-alanyl-D-glutaminyl-meso-2,6-diaminopimeloyl-D-alanyl-D-alanine
24. ATP + NH3 + Undecaprenyl-diphospho-N-acetylmuramoyl-(N-acetylglucosamine)-L-alanyl-gamma-D-glutamyl-L-lysyl-D-alanyl-D-alanine <-> ADP + Phosphate + Undecaprenyl-diphospho-N-acetylmuramoyl-(N-acetylglucosamine)-L-alanyl-D-isoglutaminyl-L-lysyl-D-alanyl-D-alanine
25. Undecaprenyl phosphate + UDPMurAc(oyl-L-Ala-D-gamma-Glu-L-Lys-D-Ala-D-Ala) <-> UMP + MurAc(oyl-L-Ala-D-gamma-Glu-L-Lys-D-Ala-D-Ala)-diphospho-undecaprenol
   phospho-N-acetylmuramoyl-pentapeptide-transferase (EC 2.7.8.13): Bacillus subtilis mraY (Q03521)
   inhibitors (-): Tunicamycin
26. Undecaprenyl phosphate + UDP-N-acetylmuramoyl-L-alanyl-D-glutamyl-6-carboxy-L-lysyl-D-alanyl-D-alanine <-> UMP + Undecaprenyl-diphospho-N-acetylmuramoyl-L-alanyl-D-glutamyl-meso-2,6-diaminopimeloyl-D-alanyl-D-alanine
27. Undecaprenyl phosphate + UDP-N-acetylmuramoyl-L-alanyl-D-glutamyl-L-lysyl-D-alanyl-D-alanine <-> UMP + Undecaprenyl-diphospho-N-acetylmuramoyl-L-alanyl-D-glutamyl-L-lysyl-D-alanyl-D-alanine
   phospho-N-acetylmuramoyl-pentapeptide-transferase (EC 2.7.8.13): Staphylococcus aureus mraY (Q5HGP9)
   inhibitors (-): UDP-N-acetylmuramoyl-L-alanyl-D-glutamyl-L-lysyl-D-alanyl-D-glycine
28. H2O + UDP-N-acetylmuramoyl-L-alanyl-D-glutamyl-L-lysyl-D-alanyl-D-alanine <-> D-Alanine + UDP-N-acetylmuramoyl-L-alanyl-D-glutamyl-L-lysyl-D-alanine
29. H2O + Undecaprenyl diphosphate <-> Phosphate + Undecaprenyl phosphate
   undecaprenyl-diphosphatase (EC 3.6.1.27): Micrococcus luteus uppP (C5CBT8)
30. ATP + 2 D-Alanine <-> ADP + Phosphate + D-Alanyl-D-alanine
   D-alanine---D-alanine ligase (EC 6.3.2.4): Enterococcus faecalis vanB (Q06893); Enterococcus faecium vanA (P25051); Salmonella typhimurium
   inhibitors (-): Aminoalkyl phosphinate; Cycloserine